Relations of Homo sapiens CYP2J2 in Recon X, through Pathway Commons
Pathway Commons derived these pairs by rule from the database's reactions. Any PMIDs belong to those reactions, and may not test the pair.

CYP2J2 catalyses a step that follows the step catalysed by ACSL1 [PMID 9694844, 9784915]; ACSL3 [PMID 9694844, 9784915]; ACSL4 [PMID 9694844, 9784915]; ACSL5 [PMID 9694844, 9784915]; EPHX1; HSD17B2 [PMID 8099587, 9380738]; HSD17B7 [PMID 9380738, 12732193]; SLC27A2 [PMID 9694844, 9784915]; STS [PMID 2668275, 6957717, 10337002, 12038704].
CYP2J2 catalyses a step that precedes the step catalysed by ACSL1 [PMID 9694844, 9784915]; ACSL3 [PMID 9694844, 9784915]; ACSL4 [PMID 9694844, 9784915]; ACSL5 [PMID 9694844, 9784915]; EPHX1; SLC27A2 [PMID 9694844, 9784915].
CYP2J2 controls consumption of 17beta-estradiol [PMID 9380738]; arachidonate [PMID 7625847, 8631948, 8651708, 8913342, 9866708, 10681399 and 2 more]; benzo[a]pyrene; dibenzo[a,l]pyrene; estrone [PMID 10337002, 12038704].
CYP2J2 controls production of 11,12-EET [PMID 8651708]; 14,15-EET [PMID 7625847, 8631948, 8651708, 8913342, 9866708, 11451964 and 1 more]; 16alpha-hydroxyestrone [PMID 10337002, 12038704]; 2-hydroxy-17beta-estradiol [PMID 9380738]; 5,6-EET [PMID 8631948, 8651708, 8913342, 11451964, 15258110]; 8,9-EET [PMID 7625847, 8631948, 8651708, 8913342, 9866708, 11451964 and 1 more]; FAD [PMID 8651708].